Pathway figure: Estrogens activate ERA in the anal canal epithelium of women with hemorrhoids via genomic and non-genomic pathways, leading to Src activation and downstream signaling through PI3K/Akt, MAPK, and p38
Paper: How Can Molecules Induce Hemorrhoids? The Role of Genetics and Epigenetics in Hemorrhoidal Disease. Barbara Parol, et al. Int J Mol Sci. 2025 Oct;26(19). PMC12524921, F3
Possible Homo sapiens genes, matched automatically to the figure's text: AIMP2, ESR2, VEGFA, VEGFB, VEGFC, VEGFD, PGF, AKT1S1, SRC, FGR, FYN, YES1, AKT1, AKT2, AKT3, ESR1, ERAL1, MAPK1, MAPK3, MAPK11, MAPK12, MAPK13, MAPK14, MAPK8, MAPK9, MAPK10, CRK, GRAP2, AHSA1, POLDIP2, MIR4729

Caption: Estrogens activate ERα in the anal canal epithelium of women with hemorrhoids via genomic and non-genomic pathways, leading to Src activation and downstream signaling through PI3K/Akt, MAPK, and p38. This downregulates miR-4729, which results in the overexpression of ESR1 and enhances VEGF transcription. Increased VEGF promotes angiogenesis and edema in hemorrhoidal tissue (ERα—estrogen receptor alpha, ERβ—estrogen receptor beta, ESR1—estrogen receptor 1 gene, VEGF—vascular endothelial growth factor, PI3K—phosphoinositide 3-kinase, MAPK—mitogen-activated protein kinase, miR-4729—microRNA-4729, SH2/SH3—Src homology 2/3 domains). Created in BioRender. Mazurek, M. (2025) https://BioRender.com/158e9db
